Category: Solute carrier family 35
Organism: Homo sapiens
Source: HGNC, mainclass

Members (32):
1. SLC35A1, SLC35A2, SLC35A3, SLC35A4, SLC35A5, SLC35B1, SLC35B2, SLC35B3, SLC35B4, SLC35C1, SLC35C2, SLC35D1, SLC35D2, SLC35D3, SLC35E1, SLC35E2A, SLC35E2B, SLC35E3, SLC35E4, SLC35F1, SLC35F2, SLC35F3, SLC35F4, SLC35F5, SLC35F6, SLC35G1, SLC35G2, SLC35G3, SLC35G4, SLC35G5, SLC35G6, TMEM241